Organism: Shewanella baltica (strain OS223)

Member: Glycerol-3-phosphate dehydrogenase [NAD(P)+], gene gpsA (Sbal223_0050), UniProt B8E3F7, EC 1.1.1.94
  dihydroxyacetone phosphate + NADH + H(+) => sn-glycerol 3-phosphate + NAD(+) [RHEA:11092]
  dihydroxyacetone phosphate + NADPH + H(+) => sn-glycerol 3-phosphate + NADP(+) [RHEA:11096]
  Location: Cytoplasm
  Evidence for the pathway: by sequence model

Pathway: glycerophospholipid metabolism (membrane lipid metabolism) in Shewanella baltica (strain OS223).
